Relations of Homo sapiens PTPN13 in HumanCyc, through Pathway Commons
The pairs below are inferred automatically from reactions and complexes. Any citations are for those, not for the pair itself.

PTPN13 catalyses a step that precedes the step catalysed by SELENOO [PMID 30270044]; TPST1 [PMID 9501187]; TPST2.